ST3GAL2 (ST3 beta-galactoside alpha-2,3-sialyltransferase 2)
Signalling relations curated in SPIKE. Organism: Homo sapiens.

Interacts with: ENO2 (IP) [PMID 16169070]